Translation initiation control relays signals to erythroid and granulocytic differentiation
The Role of Translation Initiation Regulation in Haematopoiesis. Godfrey Grech, et al. Comp Funct Genomics. 2012;2012:576540. PMC3357504, F3

Translation initiation control relays signals to erythroid and granulocytic differentiation. SCF binds c-kit, a Receptor Tyrosine Kinases (RTKs), activating PI3K/mTOR pathway in the same way as constitutive active mutant RTKs and kinase active fusion protein, BCR/ABL. mTOR downstream effector proteins are maintained active by attenuating the phosphatase Pp2a which is inhibited by SCF-driven alpha4 expression and enhanced expression of SET in response to BCR/ABL. High activity of translation initiation factors enhances polysome recruitment of structured mRNAs and delays erythroid terminal differentiation. During erythroid terminal differentiation the balance between globin synthesis and haeme biosynthesis is under the tight control of translation initiation. Iron Responsive Element (IRE) in the UTRs of ferritin and transferrin modulates iron uptake and storage in accordance to demand of haeme. Low cellular iron levels trigger phosphorylation of eIF2α to reduce the production of globin proteins. High eIFs levels also regulate commitment to the erythroid or megakaryocytic lineage by selective usage of AUGs in the SCL transcript driving different isoform production. The same mechanism is used to produce truncated isoforms of the transcription factor C/EBPα that acts as a dominant negative form of the full length and hence inhibits granulocytic terminal differentiation. Another form of translation control is involved in regulation of C/EBPα transcription activity. Full-length C/EBPα enhances transcription of micro RNA 223 (miRNA-223), an inhibitor of NFI-A translation. NFI-A is a competitor for binding C/EBPα DNA sites and hence its inhibition results in a positive feedback loop driving granulocytic differentiation. In addition to transcription inhibition of full-length C/EBPα driven by selective AUG usage or translation silencing of competitors, the role of RNA-binding proteins is important in modulating terminal differentiation. BCR/ABL enhances the expression of hnRNPE2 that binds the UTR of C/EBPα transcript and inhibits translation.

Possible Homo sapiens genes, matched automatically to the figure's text: BCR, MTOR, SET, EIF2A, EIF4E
